HSCB: pathway-derived functional interactions
Reactome functional interaction network. Organism: Homo sapiens.

- HSCB acts on [activation] FXN, GLRX5, ISCA1, ISCA2, ISCU, LYRM4, LYRM7, NDUFS1, NDUFS2, NDUFS7, NDUFS8, NDUFV1, NDUFV2, NFS1, NUBPL, UQCRFS1.
- HSCB is functionally linked, without direction, to [same complex] HSPA9.